Organism: Homo sapiens

Ligands in cell-cell communication lists:
- L-Glutamic acid: listed by MEBOCOST, MetaLinksDB; metabolite receptor; metabolite activation; score 920; PMID 30029590
- Amantadine: listed by MetaLinksDB; metabolite inhibition; score 848
- Chloroprocaine: listed by MetaLinksDB; metabolite inhibition; score 800
- D-Serine: listed by MetaLinksDB; metabolite inhibition; score 963
- Ethanol: listed by MetaLinksDB; metabolite inhibition; score 898; metabolite activation
- Glu (made or released through GLS+SLC17A6+SLC17A7+SLC17A8): listed by NeuronChatDB; Neurotransmitter
- Halothane: listed by MetaLinksDB; metabolite inhibition; score 820
- L-Aspartic acid: listed by MetaLinksDB; metabolite activation; score 899
- Orphenadrine: listed by MetaLinksDB; metabolite inhibition; score 800
- Procaine: listed by MetaLinksDB; metabolite inhibition; score 800

Receptor: GRIN3A
Protein name: Glutamate receptor ionotropic, NMDA 3A